Nup82 nuclear pore subcomplex
Organism: Saccharomyces cerevisiae S288C
Source: CYC2008 curated catalogue

Subunits:
1. GLE1
2. NUP159
3. NUP82

Method: Reconstituted Complex
References: PMID 9736720